Pentagalloyl-beta-D-glucose (cpd02785) in ModelSEED biochemistry

formula C41H31O26, charge -1, mass 939.0; SMILES O=C(OC[C@H]1O[C@@H](OC(=O)c2cc(O)c(O)c(O)c2)[C@H](OC(=O)c2cc(O)c([O-])c(O)c2)[C@@H](OC(=O)c2cc(O)c(O)c(O)c2)[C@@H]1OC(=O)c1cc(O)c(O)c(O)c1)c1cc(O)c(O)c(O)c1; InChIKey QJYNZEYHSMRWBK-NIKIMHBISA-M

Synonyms: 1,2,3,4,6-Pentakis-O-galloyl-beta-D-glucose; 1,2,3,4,6-pentagalloylglucose; 1,2,3,4,6-pentakis-O-galloyl-beta-D-glucose; Pentagalloylglucose

KEGG C04576; MetaCyc 12346-PENTAKIS-O-GALLOYL-BETA-D-GLUC; ChEBI 145902

Formed in:
- beta-Glucogallin + 1,2,3,6-Tetrakis-O-galloyl-beta-D-glucose => D-Glucose + H+ + Pentagalloyl-beta-D-glucose (rxn03101, EC 2.3.1.143)
- beta-Glucogallin + 1,2,3,6-Tetrakis-O-galloyl-beta-D-glucose => H+ + beta-D-Glucose + Pentagalloyl-beta-D-glucose (rxn15471, EC 2.3.1.143)
- beta-Glucogallin + 1,2,3,6-Tetrakis-O-galloyl-beta-D-glucose => H+ + Pentagalloyl-beta-D-glucose + alpha-D-Glucose (rxn15472, EC 2.3.1.143)
Consumed in:
- O2 + 2 H+ + Pentagalloyl-beta-D-glucose => 2 H2O + Eugeniin (rxn25104, EC 1.10.3.-)
- beta-Glucogallin + Pentagalloyl-beta-D-glucose <=> beta-D-Glucose + 4-O-digalloyl-1,2,3,6-tetra-O-beta-D-galloylglucose (rxn25106, EC 2.3.1.-)
- beta-Glucogallin + Pentagalloyl-beta-D-glucose <=> beta-D-Glucose + 3-O-digalloyl-1,2,4,6-tetra-O-beta-D-galloylglucose (rxn25107, EC 2.3.1.-)
- beta-Glucogallin + Pentagalloyl-beta-D-glucose <=> beta-D-Glucose + 2-O-digalloyl-1,3,4,6-tetra-O-beta-D-galloylglucose (rxn25108, EC 2.3.1.-)
- beta-Glucogallin + Pentagalloyl-beta-D-glucose <=> D-Glucose + 2-O-digalloyl-1,3,4,6-tetra-O-beta-D-galloylglucose (rxn41457)
- O2 + 2 Pentagalloyl-beta-D-glucose => 2 H2O + 2 Eugeniin (rxn42929)
- beta-Glucogallin + Pentagalloyl-beta-D-glucose <=> D-Glucose + 3-O-digalloyl-1,2,4,6-tetra-O-beta-D-galloylglucose (rxn44850)
- beta-Glucogallin + Pentagalloyl-beta-D-glucose <=> D-Glucose + 4-O-digalloyl-1,2,3,6-tetra-O-beta-D-galloylglucose (rxn47073)